Pathway: CTP biosynthesis via de novo pathway
Organism: Thiobacillus denitrificans (strain ATCC 25259 / T1)

Class: Pyrimidine metabolism

Sub-pathway: UDP from UMP (UMPK route)
Step 1 of 1: Uridylate kinase, gene pyrH (Tbd_0787), UniProt Q3SKN7, EC 2.7.4.22
  UMP + ATP = UDP + ADP [RHEA:24400]
  Regulation: Inhibited by UTP.
  Location: Cytoplasm
  Evidence for the pathway: by sequence model

Sub-pathway: CTP from UDP
Step 2 of 2: CTP synthase, gene pyrG (Tbd_0619), UniProt Q3SL45, EC 6.3.4.2
  UTP + L-glutamine + ATP + H2O = CTP + L-glutamate + ADP + phosphate + 2 H(+) [RHEA:26426]
  L-glutamine + H2O = L-glutamate + NH4(+) [RHEA:15889]
  UTP + NH4(+) + ATP = CTP + ADP + phosphate + 2 H(+) [RHEA:16597]
  Regulation: Allosterically activated by GTP, when glutamine is the substrate; GTP has no effect on the reaction when ammonia is the substrate. The allosteric effector GTP functions by stabilizing the protein conformation that binds the tetrahedral intermediate(s) formed during glutamine hydrolysis. Inhibited by the product CTP, via allosteric rather than competitive inhibition.
  Evidence for the pathway: by sequence model
